MNXR179012: TRANS-RXNAVI-27596.ce.brachyexp.6-KESTOSE_6-KESTOSE

Reaction: PMF (MNXM01) [side 1] + 6-kestotriose (MNXM733775) [side 2] = PMF (MNXM01) [side 2] + 6-kestotriose (MNXM733775) [side 1]
Mass and charge balanced. Transport between compartments.
Compounds:
- PMF (MNXM01; mnx:PMF), H, charge 1, SMILES [H+]
- 6-kestotriose (MNXM733775; chebi:64833), C18H32O16, charge 0, SMILES OC[C@H]1O[C@@](CO)(OC[C@H]2O[C@@](CO)(O[C@H]3O[C@H](CO)[C@@H](O)[C@H](O)[C@H]3O)[C@@H](O)[C@@H]2O)[C@@H](O)[C@@H]1O

The same reaction in each source database:
- ModelSEED rxn29827 (TRANS-RXNAVI-27596.ce.brachyexp.6-KESTOSE_6-KESTOSE): H+ [inside] + Levan n [outside] = H+ [outside] + Levan n [inside]
